Reaction: diphosphate + AMP + L-Lysyl-tRNA = L-lysine + ATP + a tRNALys
Not balanced or not checked.
Compounds:
- diphosphate (MNXM11; chebi:33019), HO7P2, charge -3, SMILES [H]OP(=O)([O-])OP(=O)([O-])[O-]
- AMP (MNXM728294; chebi:456215), C10H12N5O7P, charge -2, SMILES NC1=NC=NC2=C1N=CN2[C@@H]1O[C@H](COP(=O)([O-])[O-])[C@@H](O)[C@H]1O
- L-Lysyl-tRNA (MNXM741243; keggC:C01931), C21H37N2O17P2*3, charge 0, SMILES [*][C@@H]1O[C@H](COP(=O)(O)O[C@H]2[C@@H](O)[C@H]([*])O[C@@H]2COP(=O)(O)O[C@H]2[C@@H](O)[C@H]([*])O[C@@H]2CO)[C@@H](OC(=O)[C@@H](N)CCCCN)[C@H]1O
- L-lysine (MNXM1364268; chebi:32551), C6H15N2O2, charge 1, SMILES [NH3+]CCCC[C@H]([NH3+])C(=O)[O-]
- ATP (MNXM3; chebi:30616), C10H12N5O13P3, charge -4, SMILES NC1=NC=NC2=C1N=CN2[C@@H]1O[C@H](COP(=O)([O-])OP(=O)([O-])OP(=O)([O-])[O-])[C@@H](O)[C@H]1O
- a tRNALys (MNXM90881; metacycM:LYS-tRNAs), C28H34N11O21P3*, charge -3, SMILES [*]OP(=O)([O-])OC[C@H]1O[C@@H](N2C=CC(N)=NC2=O)[C@H](O)[C@@H]1OP(=O)([O-])OC[C@H]1O[C@@H](N2C=CC(N)=NC2=O)[C@H](O)[C@@H]1OP(=O)([O-])OC[C@H]1O[C@@H](N2C=NC3=C(N)N=CN=C32)[C@H](O)[C@@H]1O

The same reaction in each source database:
- KEGG: ATP + L-Lysine + tRNA(Lys) <=> AMP + Diphosphate + L-Lysyl-tRNA

Names: L-lysine:tRNALys ligase (AMP-forming); lysine--tRNA ligase
EC numbers: 6.1.1.6 (lysine--tRNA ligase)
Source identifiers: KEGG R03658
MetaNetX MNXR145483
